Reaction: Xanthotoxin + NADPH + Oxygen + H+ <=> 5-Hydroxyxanthotoxin + NADP+ + H2O
KEGG reaction R12877

Equation:
Xanthotoxin + NADPH + Oxygen + H+ <=> 5-Hydroxyxanthotoxin + NADP+ + H2O

Compounds:
  H2O (C00001, H2O)
  NADPH (C00005, C21H30N7O17P3)
  NADP+ (C00006, C21H29N7O17P3)
  Oxygen (C00007, O2)
  H+ (C00080, H)
  Xanthotoxin (C01864, C12H8O4)
  5-Hydroxyxanthotoxin (C02951, C12H8O5)

Pathways:
  Biosynthesis of various plant secondary metabolites (map00999)
  Biosynthesis of secondary metabolites (map01110)

Enzymes:
  (EC 1.14.14.-)

Orthologs:
  cytochrome P450 family 71 subfamily AZ (CYP71AZ, K25523)

References:
  Krieger C et al. The CYP71AZ P450 Subfamily: A Driving Factor for the Diversification of Coumarin  Biosynthesis in Apiaceous Plants. Front Plant Sci 9:820 (2018) PMID:29971079
